The proposed neuroprotective mechanism of FtMt in AD (adapted from ; Antioxid Redox Signal)
Mitochondrial ferritin in the regulation of brain iron homeostasis and neurodegenerative diseases. Guofen Gao, et al. Front Pharmacol. 2014;5:19. PMC3925988, FIGURE 2

A schematic representation of the proposed neuroprotective mechanism of FtMt in AD (adapted from ; Antioxid Redox Signal). In the Aβ25–35-induced AD model, the overexpression of FtMt withdraws iron from the cytoplasmic pool, decreases LIP level, reduces oxidative damage through Erk/P38 kinase signaling, and prevents the release of cytochrome C into the cytoplasm. This in turn attenuates Aβ25–35-induced neurotoxicity and decreases the cell apoptosis through the MAPK pathway.
